AhR signaling pathway
KEGG network element N00317, Homo sapiens
Type: Reference

[Definition]
KA -> (AHR+ARNT) => (IL6,IL22,PTGS2,VEGFA,CYP1A1,CYP1B1)

[Steps]
Step 1: KA (4-Hydroxy-2-quinolinecarboxylic acid) activates (AHR+ARNT).
Step 2: (AHR+ARNT) induces expression of (IL6,IL22,PTGS2,VEGFA,CYP1A1,CYP1B1).

[Metabolites]
- 4-Hydroxy-2-quinolinecarboxylic acid (C01717)

[Genes]
- AHR; aryl hydrocarbon receptor (GeneID 196)
- ARNT; aryl hydrocarbon receptor nuclear translocator (GeneID 405)
- IL6; interleukin 6 (GeneID 3569)
- IL22; interleukin 22 (GeneID 50616)
- PTGS2; prostaglandin-endoperoxide synthase 2 (GeneID 5743)
- VEGFA; vascular endothelial growth factor A (GeneID 7422)
- CYP1A1; cytochrome P450 family 1 subfamily A member 1 (GeneID 1543)
- CYP1B1; cytochrome P450 family 1 subfamily B member 1 (GeneID 1545)

[Network maps]
- Nuclear receptor signaling (cancer) (nt06227)
- Cushing syndrome (nt06360)

[References]
- Hubbard TD et al. Indole and Tryptophan Metabolism: Endogenous and Dietary Routes to Ah Receptor Activation. Drug Metab Dispos 43:1522-35 (2015) doi:10.1124/dmd.115.064246
- Gao J et al. Impact of the Gut Microbiota on Intestinal Immunity Mediated by Tryptophan Metabolism. Front Cell Infect Microbiol 8:13 (2018) doi:10.3389/fcimb.2018.00013
- Larigot L et al. AhR signaling pathways and regulatory functions. Biochim Open 7:1-9 (2018) doi:10.1016/j.biopen.2018.05.001
- Bock KW. Aryl hydrocarbon receptor (AHR), integrating energy metabolism and microbial or obesity-mediated inflammation. Biochem Pharmacol 184:114346 (2021) doi:10.1016/j.bcp.2020.114346
